H4C3 (Homo sapiens): relations recorded in NCI Pathway Interaction Database
The pairs below are inferred automatically from reactions and complexes. Any citations are for those, not for the pair itself.

H4C3 has its state changed by HDAC10 [PMID 8843877, 9139820, 9150135, 9150137, 9651585, 9790534 and 51 more]; HDAC9.